MNXR162866: Triacylglycerol acylhydrolase (18:1(9Z)/20:5(5Z,8Z,11Z,14Z,17Z)/20:5(5Z,8Z,11Z,14Z,17Z))

Reaction: 1,2-Diacyl-sn-glycerol(18:1(9Z)/20:5(5Z,8Z,11Z,14Z,17Z)) + (5Z,8Z,11Z,14Z,17Z)-eicosapentaenoate = Triacylglycerol (18:1(9Z)/20:5(5Z,8Z,11Z,14Z,17Z)/20:5(5Z,8Z,11Z,14Z,17Z)) + H2O
Not balanced or not checked.
Compounds:
- 1,2-Diacyl-sn-glycerol(18:1(9Z)/20:5(5Z,8Z,11Z,14Z,17Z)) (MNXM1091549; biggM:12dgr1819Z205n3)
- (5Z,8Z,11Z,14Z,17Z)-eicosapentaenoate (MNXM727959; chebi:58562), C20H29O2, charge -1, SMILES CC/C=C\C/C=C\C/C=C\C/C=C\C/C=C\CCCC(=O)[O-]
- Triacylglycerol (18:1(9Z)/20:5(5Z,8Z,11Z,14Z,17Z)/20:5(5Z,8Z,11Z,14Z,17Z)) (MNXM1094218; biggM:tag1819Z205n3205n3)
- H2O (WATER; mnx:WATER), H2O, charge 0, SMILES [H]O[H]

The same reaction in each source database:
- BiGG TAGAH_OLE_EPA_EPA_c (Triacylglycerol acylhydrolase (18:1(9Z)/20:5(5Z,8Z,11Z,14Z,17Z)/20:5(5Z,8Z,11Z,14Z,17Z))): H+ + Timnodonic acid C20:5, n-3 + 1,2-Diacyl-sn-glycerol(18:1(9Z)/20:5(5Z,8Z,11Z,14Z,17Z)) = H2O H2O + Triacylglycerol (18:1(9Z)/20:5(5Z,8Z,11Z,14Z,17Z)/20:5(5Z,8Z,11Z,14Z,17Z))
